MNXR189751: Nucleoside diphosphate kinase ATPIDP

Reaction: ITP (MNXM1103428) + ADP (MNXM40333) = IDP (MNXM1104559) + ATP (MNXM3)
Mass and charge balanced.
Compounds:
- ITP (MNXM1103428; chebi:61402), C10H11N4O14P3, charge -4, SMILES O=C1NC=NC2=C1N=CN2[C@@H]1O[C@H](COP(=O)([O-])OP(=O)([O-])OP(=O)([O-])[O-])[C@@H](O)[C@H]1O
- ADP (MNXM40333; chebi:456216), C10H12N5O10P2, charge -3, SMILES NC1=NC=NC2=C1N=CN2[C@@H]1O[C@H](COP(=O)([O-])OP(=O)([O-])[O-])[C@@H](O)[C@H]1O
- IDP (MNXM1104559; chebi:58280), C10H11N4O11P2, charge -3, SMILES O=C1NC=NC2=C1N=CN2[C@@H]1O[C@H](COP(=O)([O-])OP(=O)([O-])[O-])[C@@H](O)[C@H]1O
- ATP (MNXM3; chebi:30616), C10H12N5O13P3, charge -4, SMILES NC1=NC=NC2=C1N=CN2[C@@H]1O[C@H](COP(=O)([O-])OP(=O)([O-])OP(=O)([O-])[O-])[C@@H](O)[C@H]1O
EC numbers: 2.7.4.6 (nucleoside-diphosphate kinase)

The same reaction in each source database:
- BiGG NDPK9 (Nucleoside diphosphate kinase ATPIDP): ADP C10H12N5O10P2 + ITP C10H11N4O14P3 = ATP C10H12N5O13P3 + IDP C10H11N4O11P2
- BiGG NDPK9m (ATP:IDP phosphotransferase, mitochondria): ADP C10H12N5O10P2 + ITP C10H11N4O14P3 = ATP C10H12N5O13P3 + IDP C10H11N4O11P2
- BiGG NDPK9n (Nucleoside-diphosphate kinase (ATP:IDP), nuclear): ADP C10H12N5O10P2 + ITP C10H11N4O14P3 = ATP C10H12N5O13P3 + IDP C10H11N4O11P2
- KEGG R00722 (ATP:IDP phosphotransferase): ATP + IDP <=> ADP + ITP
- MetaCyc RXN-14120: ATP + IDP => ADP + ITP
- Rhea 30347: IDP + ATP = ITP + ADP
- ModelSEED rxn00515 (ATP:IDP phosphotransferase; R00722; nucleoside-diphophate kinase (ATP:IDP); nucleoside-diphosphate kinase (ATP:IDP)): ATP + IDP = ADP + ITP
- ModelSEED rxn33570 (ATP:IDP phosphotransferase; nucleoside-diphophate kinase (ATP:IDP); nucleoside-diphosphate kinase (ATP:IDP); rxn596_p): ATP + IDP = ADP + ITP
- ModelSEED rxn33573 (ATP:IDP phosphotransferase; nucleoside-diphophate kinase (ATP:IDP); nucleoside-diphosphate kinase (ATP:IDP); rxn596_m): ATP + IDP = ADP + ITP
- VMH NDPK9: ATP + IDP(3-) => ADP + ITP(3-)
- VMH NDPK9m: ATP + IDP(3-) => ADP + ITP(3-)
- VMH NDPK9n: ATP + IDP(3-) => ADP + ITP(3-)
